Regulon: T-box(Pro) regulon
Species: Lactobacillus reuteri JCM 1112
Database: RegPrecise 3
Biological process: Amino acid metabolism
Effector: Pro-tRNA
Regulator family: RF00230
Regulog: T-box(Pro) - Lactobacillaceae
Regulator type: RNA regulatory element
Size: 3 genes in 1 operons
Method: comparative genomics reconstruction; positions are relative to the first gene's start codon

Regulated operons:
- proB-proA-proI. Element: ATTTTAATTGTAGAT... at -207 (score 18.4). Genes: proB (LAR_0335): Glutamate 5-kinase (EC 2.7.2.11); proA (LAR_0334): Gamma-glutamyl phosphate reductase (EC 1.2.1.41); proI (LAR_0333): Pyrroline-5-carboxylate reductase (EC 1.5.1.2).
